Organism: Rattus norvegicus
Source: miRTarBase
Content: experimentally tested microRNA to target interactions; genes are those of the organism named

Repressed targets with strong evidence (8):
- Brd4 (bromodomain containing 4): Immunoblot, Luciferase reporter assay, qRT-PCR; PMID 27425608
- Myocd (myocardin): Luciferase reporter assay, qRT-PCR, Reporter assay;Western blot (site CCUUGUUGGAGUAAGAGUGCCAAAGA); Luciferase reporter assay, qRT-PCR, Western blot (site 5'uugucuuuUUUGAUAAACCAAAGa3', 5'uugucuuuUUUGAUAAAGGCCGAa3'); PMID 20177053, 26147104
- Nfkb1 (nuclear factor kappa B subunit 1): Luciferase reporter assay (site GTTCCCACACTGTAAACCAAAGG, GTTCCCACACTGTAAACTGCGAG); Luciferase reporter assay, qRT-PCR, Western blot (site ACCAAAG, UGGUUUC); PMID 28373667, 26718002
- Npy2r (neuropeptide Y receptor Y2): qRT-PCR, Western blot; PMID 26138755
- Onecut2 (one cut homeobox 2): Reporter assay; PMID 16831872
- Pmp22 (peripheral myelin protein 22): Western blot, Northern blot, qRT-PCR, Luciferase reporter assay (site GGAUAACCAAGU); Western blot, Northern blot, qRT-PCR, Luciferase reporter assay, Other; PMID 18987208, 19897751
- Sirt1 (sirtuin 1): Immunohistochemistry, Luciferase reporter assay, Next Generation Sequencing (NGS), qRT-PCR, Western blot (site 5'GAACAGCUUAUCUAGACCAAAGA3', 5'GAUGUCGAUAUCUAGUGGUUUCU3'); PMID 26379395
- Zeb2 (zinc finger E-box binding homeobox 2): Luciferase reporter assay; PMID 24458742

Weak evidence from qRT-PCR, PMID 18667155 (1):
Syt17

microRNA: rno-miR-9a-5p
